Particulate Matter (part 27 of 42)
Mus musculus, Comparative Toxicogenomics Database, MeSH D052638

- [Air Pollutants results in increased abundance of Particulate Matter] which results in decreased expression of PSPN mRNA (PMID 32579111)
- [Air Pollutants results in increased abundance of Particulate Matter] which results in increased expression of PTAFR mRNA (PMID 36008994)
- [Particulate Matter results in increased abundance of Nitrates] which results in increased expression of PTCD2 mRNA (PMID 35964746)
- [Air Pollutants results in increased abundance of Particulate Matter] which results in increased expression of PTGER1 mRNA (PMID 32579111)
- [Air Pollutants results in increased abundance of Particulate Matter] which results in increased expression of PTGER2 mRNA (PMID 36008994)
- [Air Pollutants results in increased abundance of Particulate Matter] which results in increased expression of PTGER4 mRNA (PMID 36008994)
- [Vehicle Emissions results in increased abundance of Particulate Matter] which results in decreased expression of PTGER4 mRNA (PMID 36246901)
- [Particulate Matter results in increased abundance of Nitrates] which results in increased expression of PTGES3 mRNA (PMID 35964746)
- [Air Pollutants results in increased abundance of Particulate Matter] which results in decreased expression of PTGR1 mRNA (PMID 29883952)
- [Vehicle Emissions results in increased abundance of Particulate Matter] which results in increased expression of PTGR1 mRNA (PMID 31568751)
- [Particulate Matter results in increased abundance of Nitrates] which results in increased expression of PTGS1 mRNA (PMID 35964746)
- Acetylcysteine inhibits the reaction [Particulate Matter results in increased expression of PTGS2 mRNA] (PMID 28555929)
- [Air Pollutants results in increased abundance of Particulate Matter] which results in increased expression of PTGS2 mRNA (PMID 20932730, 32004873, 36008994)
- alpha-naphthoflavone inhibits the reaction [Particulate Matter results in increased expression of PTGS2 mRNA] (PMID 27393915)
- astaxanthine inhibits the reaction [[Vehicle Emissions results in increased abundance of Particulate Matter] which results in increased expression of PTGS2 mRNA] (PMID 33008094)
- BAY 11-7085 inhibits the reaction [Particulate Matter results in increased expression of PTGS2 mRNA] (PMID 27393915)
- Dexamethasone inhibits the reaction [Particulate Matter results in increased expression of PTGS2 protein] (PMID 18187276)
- Particulate Matter analog inhibits the reaction [Lipopolysaccharides results in increased expression of PTGS2 mRNA] (PMID 15551400)
- Particulate Matter analog promotes the reaction [Lipopolysaccharides results in increased expression of PTGS2 mRNA] (PMID 15551400)
- Polymyxin B affects the reaction [Particulate Matter results in increased expression of PTGS2 mRNA] (PMID 28555929)
- Polymyxin B inhibits the reaction [Particulate Matter results in increased expression of PTGS2 mRNA] (PMID 27393915)
- Polymyxin B promotes the reaction [Acetylcysteine inhibits the reaction [Particulate Matter results in increased expression of PTGS2 mRNA]] (PMID 28555929)
- TLR4 gene mutant form inhibits the reaction [Particulate Matter results in increased expression of PTGS2 mRNA] (PMID 27393915)
- U 0126 inhibits the reaction [Particulate Matter results in increased expression of PTGS2 mRNA] (PMID 27393915)
- [Vehicle Emissions results in increased abundance of Particulate Matter] which results in increased expression of PTGS2 mRNA (PMID 33008094)
- [Air Pollutants results in increased abundance of Particulate Matter] which results in increased expression of PTH mRNA (PMID 29883952)
- [Particulate Matter results in increased abundance of Nitrates] which results in increased expression of PTK2B mRNA (PMID 35964746)
- [Air Pollutants results in increased abundance of Particulate Matter] which results in increased expression of PTMA mRNA (PMID 32579111)
- [Particulate Matter results in increased abundance of Nitrates] which results in increased expression of PTMA mRNA (PMID 35964746)
- [Vehicle Emissions results in increased abundance of Particulate Matter] which results in decreased expression of PTMA mRNA (PMID 31568751)
- [Particulate Matter results in increased abundance of Nitrates] which results in increased expression of PTMS mRNA (PMID 35964746)
- [Soot results in increased abundance of Particulate Matter] which results in decreased expression of PTN mRNA (PMID 37981204)
- [Air Pollutants results in increased abundance of Particulate Matter] which results in increased expression of PTP4A1 mRNA (PMID 32579111)
- [Air Pollutants results in increased abundance of Particulate Matter] which results in increased expression of PTP4A2 mRNA (PMID 29883952, 32579111)
- [Air Pollutants results in increased abundance of Particulate Matter] which results in increased expression of PTP4A3 mRNA (PMID 32780721)
- [PTP4A3 gene mutant form affects the susceptibility to Particulate Matter] which results in decreased expression of PTP4A3 mRNA (PMID 21222557, 21222557)
- [Air Pollutants results in increased abundance of Particulate Matter] which results in increased expression of PTPMT1 mRNA (PMID 32579111)
- [Air Pollutants results in increased abundance of Particulate Matter] which results in increased expression of PTPN1 mRNA (PMID 29883952)
- [Particulate Matter results in increased abundance of Nitrates] which results in increased expression of PTPN1 mRNA (PMID 35964746)
- [Particulate Matter results in increased abundance of Nitrates] which results in increased expression of PTPN11 mRNA (PMID 35964746)
- [Particulate Matter results in increased abundance of Nitrates] which results in increased expression of PTPN12 mRNA (PMID 35964746)
- [Air Pollutants results in increased abundance of Particulate Matter] which results in increased expression of PTPN14 mRNA (PMID 32579111)
- [Particulate Matter results in increased abundance of Nitrates] which results in increased expression of PTPN18 mRNA (PMID 35964746)
- [Air Pollutants results in increased abundance of Particulate Matter] which results in increased expression of PTPN23 mRNA (PMID 32579111)
- [Vehicle Emissions results in increased abundance of Particulate Matter] which results in increased expression of PTPN5 mRNA (PMID 34609516)
- [Particulate Matter results in increased abundance of Nitrates] which results in increased expression of PTPN6 mRNA (PMID 35964746)
- [Air Pollutants results in increased abundance of Particulate Matter] which results in increased expression of PTPN7 mRNA (PMID 34416640)
- [Particulate Matter results in increased abundance of Nitrates] which results in increased expression of PTPRCAP mRNA (PMID 35964746)
- [lipopolysaccharide, E coli O55-B5 co-treated with Particulate Matter] results in increased expression of PTPRG mRNA (PMID 15522845)
- [Particulate Matter results in increased abundance of Nitrates] which results in increased expression of PTPRJ mRNA (PMID 35964746)
- [Air Pollutants results in increased abundance of Particulate Matter] which results in decreased expression of PTPRM mRNA (PMID 29883952)
- [Air Pollutants results in increased abundance of Particulate Matter] which results in increased expression of PTPRN mRNA (PMID 30682754, 32579111)
- [Air Pollutants results in increased abundance of Particulate Matter] which results in increased expression of PTPRS mRNA (PMID 32579111)
- [Air Pollutants results in increased abundance of Particulate Matter] which results in increased expression of PTPRU mRNA (PMID 32579111)
- [Particulate Matter results in increased abundance of Nitrates] which results in increased expression of PTTG1IP mRNA (PMID 35964746)
- [Particulate Matter results in increased abundance of Nitrates] which results in increased expression of PUF60 mRNA (PMID 35964746)
- [Particulate Matter results in increased abundance of Nitrates] which results in increased expression of PURB mRNA (PMID 35964746)
- [Air Pollutants results in increased abundance of Particulate Matter] which results in increased expression of PUS10 mRNA (PMID 29883952)
- [Air Pollutants results in increased abundance of Particulate Matter] which results in increased expression of PVALB mRNA (PMID 32780721)
- [Air Pollutants results in increased abundance of Particulate Matter] which results in increased expression of PVR mRNA (PMID 30682754, 36008994)
- [Particulate Matter results in increased abundance of Nitrates] which results in increased expression of PWP1 mRNA (PMID 35964746)
- [Air Pollutants results in increased abundance of Particulate Matter] which results in increased expression of PWWP3A mRNA (PMID 32579111)
- [Particulate Matter results in increased abundance of Nitrates] which results in increased expression of PXDC1 mRNA (PMID 35964746)
- [Air Pollutants results in increased abundance of Particulate Matter] which results in increased expression of PXDN mRNA (PMID 32579111)
- [Particulate Matter results in increased abundance of Nitrates] which results in increased expression of PXK mRNA (PMID 35964746)
- 4-methyl-N1-(3-phenylpropyl)benzene-1,2-diamine inhibits the reaction [Particulate Matter results in increased expression of PYCARD protein] (PMID 31836503)
- [Dietary Fats co-treated with Particulate Matter] results in increased expression of PYCARD protein (PMID 29571893)
- N-(1,2,3,5,6,7-hexahydro-S-indacen-4-ylcarbamoyl)-4-(2-hydroxy-2-propanyl)-2-furansulfonamide inhibits the reaction [Particulate Matter results in increased expression of PYCARD protein] (PMID 32996690)
- Particulate Matter promotes the reaction [Ovalbumin results in increased expression of PYCARD protein] (PMID 31836503)
- peoniflorin inhibits the reaction [Particulate Matter results in increased expression of PYCARD protein] (PMID 38705442)
- TLR2 protein affects the reaction [Particulate Matter promotes the reaction [Ovalbumin results in increased expression of PYCARD protein]] (PMID 31836503)
- TLR2 protein affects the reaction [Particulate Matter results in increased expression of PYCARD protein] (PMID 31836503)
- [Particulate Matter results in increased abundance of Nitrates] which results in increased expression of PYCR2 mRNA (PMID 35964746)
- [Particulate Matter results in increased abundance of Nitrates] which results in increased expression of PYCR3 mRNA (PMID 35964746)
- [Particulate Matter results in increased abundance of Nitrates] which results in increased expression of PYGB mRNA (PMID 35964746)
- [Air Pollutants results in increased abundance of Particulate Matter] which results in decreased expression of PYGL mRNA (PMID 32780721)
- [Air Pollutants results in increased abundance of Particulate Matter] which results in increased expression of PYGL mRNA (PMID 29883952)
- [Air Pollutants results in increased abundance of Particulate Matter] which results in increased expression of PYGM mRNA (PMID 32780721)
- [Vehicle Emissions results in increased abundance of Particulate Matter] which results in increased expression of PYGM mRNA (PMID 36246901)
- [Particulate Matter results in increased abundance of Nitrates] which results in increased expression of PYGO2 mRNA (PMID 35964746)
- [Air Pollutants results in increased abundance of Particulate Matter] which results in increased expression of PYURF mRNA (PMID 32579111)
- [Vehicle Emissions results in increased abundance of Particulate Matter] which results in increased expression of PZP mRNA (PMID 34609516)
- [Particulate Matter results in increased abundance of Nitrates] which results in increased expression of QDPR mRNA (PMID 35964746)
- [Particulate Matter results in increased abundance of Nitrates] which results in increased expression of QSOX1 mRNA (PMID 35964746)
- [Particulate Matter results in increased abundance of Nitrates] which results in increased expression of R3HDM2 mRNA (PMID 35964746)
- [Particulate Matter results in increased abundance of Nitrates] which results in increased expression of R3HDM4 mRNA (PMID 35964746)
- [Particulate Matter results in increased abundance of Nitrates] which results in increased expression of RAB10 mRNA (PMID 35964746)
- [Air Pollutants results in increased abundance of Particulate Matter] which results in increased expression of RAB11A mRNA (PMID 32579111)
- [Particulate Matter results in increased abundance of Nitrates] which results in increased expression of RAB11A mRNA (PMID 35964746)
- [Air Pollutants results in increased abundance of Particulate Matter] which results in increased expression of RAB11FIP1 mRNA (PMID 36008994)
- [Air Pollutants results in increased abundance of Particulate Matter] which results in increased expression of RAB11FIP3 mRNA (PMID 32579111)
- [Air Pollutants results in increased abundance of Particulate Matter] which results in increased expression of RAB11FIP4 mRNA (PMID 32579111)
- [Air Pollutants results in increased abundance of Particulate Matter] which results in increased expression of RAB1A mRNA (PMID 32579111)
- [Particulate Matter results in increased abundance of Nitrates] which results in increased expression of RAB1B mRNA (PMID 35964746)
- [Particulate Matter results in increased abundance of Nitrates] which results in increased expression of RAB22A mRNA (PMID 35964746)
- [Particulate Matter results in increased abundance of Nitrates] which results in increased expression of RAB24 mRNA (PMID 35964746)
- [Particulate Matter results in increased abundance of Nitrates] which results in increased expression of RAB35 mRNA (PMID 35964746)
- [Air Pollutants results in increased abundance of Particulate Matter] which results in increased expression of RAB36 mRNA (PMID 32579111)
- [Particulate Matter results in increased abundance of Nitrates] which results in decreased expression of RAB3IL1 mRNA (PMID 35964746)
- [RAB40C gene mutant form affects the susceptibility to Particulate Matter] which results in increased expression of RAB40C mRNA (PMID 21222557, 21222557)
- [Particulate Matter results in increased abundance of Nitrates] which results in increased expression of RAB5A mRNA (PMID 35964746)
- [Particulate Matter results in increased abundance of Nitrates] which results in increased expression of RAB6B mRNA (PMID 35964746)
- [Particulate Matter results in increased abundance of Nitrates] which results in increased expression of RAB7 mRNA (PMID 35964746)
- [Air Pollutants results in increased abundance of Particulate Matter] which results in decreased expression of RAB7B mRNA (PMID 36008994)
- [Particulate Matter results in increased abundance of Nitrates] which results in increased expression of RAB8A mRNA (PMID 35964746)
- [Particulate Matter results in increased abundance of Nitrates] which results in increased expression of RAB9 mRNA (PMID 35964746)
- [Particulate Matter results in increased abundance of Nitrates] which results in increased expression of RABAC1 mRNA (PMID 35964746)
- [Particulate Matter results in increased abundance of Nitrates] which results in increased expression of RABEP2 mRNA (PMID 35964746)
- NSC 23766 inhibits the reaction [Particulate Matter results in increased expression of and results in increased activity of RAC1 protein] (PMID 31018152)
- [Particulate Matter results in increased abundance of Nitrates] which results in increased expression of RAC1 mRNA (PMID 35964746)
- Particulate Matter results in increased expression of and results in increased activity of RAC1 protein (PMID 31018152)
- [Air Pollutants results in increased abundance of Particulate Matter] which results in decreased expression of RACGAP1 mRNA (PMID 36008994)
- [Particulate Matter results in increased abundance of Nitrates] which results in increased expression of RAD23B mRNA (PMID 35964746)
- [Air Pollutants results in increased abundance of Particulate Matter] which results in decreased expression of RAD51 mRNA (PMID 36008994)
- [Air Pollutants results in increased abundance of Particulate Matter] which results in decreased expression of RAD51AP1 mRNA (PMID 36008994)
- [Air Pollutants results in increased abundance of Particulate Matter] which results in decreased expression of RAD51B mRNA (PMID 36008994)
- [Air Pollutants results in increased abundance of Particulate Matter] which results in decreased expression of RAD54L mRNA (PMID 36008994)
- [Air Pollutants results in increased abundance of Particulate Matter] which results in increased expression of RAD54L2 mRNA (PMID 32579111)
- [Particulate Matter results in increased abundance of Nitrates] which results in increased expression of RAD9A mRNA (PMID 35964746)
- [Air Pollutants results in increased abundance of Particulate Matter] which results in increased expression of RADIL mRNA (PMID 32579111)
- [Particulate Matter results in increased abundance of Nitrates] which results in increased expression of RAE1 mRNA (PMID 35964746)
- [Vehicle Emissions results in increased abundance of Particulate Matter] which affects the expression of RAET1A mRNA (PMID 36293318)
- RAG1 results in increased susceptibility to Particulate Matter (PMID 20061214)
- [Air Pollutants results in increased abundance of Particulate Matter] which results in increased expression of RAG2 mRNA (PMID 20932730)
- Polyphenols inhibits the reaction [[Air Pollutants results in increased abundance of Particulate Matter] which results in increased expression of RAG2 mRNA] (PMID 20932730)
- [Air Pollutants results in increased abundance of Particulate Matter] which results in increased expression of RAI1 mRNA (PMID 32579111)
- [Air Pollutants results in increased abundance of Particulate Matter] which results in decreased expression of RALGAPB mRNA (PMID 29883952)
- [Air Pollutants results in increased abundance of Particulate Matter] which results in increased expression of RALGDS mRNA (PMID 32579111, 34416640, 36008994)
- [Vehicle Emissions results in increased abundance of Particulate Matter] which results in increased expression of RALGDS mRNA (PMID 31568751)
- [Air Pollutants results in increased abundance of Particulate Matter] which results in increased expression of RALGPS1 mRNA (PMID 32579111)
- [Particulate Matter results in increased abundance of Nitrates] which results in increased expression of RALGPS2 mRNA (PMID 35964746)
- [Air Pollutants results in increased abundance of Particulate Matter] which results in increased expression of RALYL mRNA (PMID 32579111)
- [Particulate Matter results in increased abundance of Nitrates] which results in increased expression of RAMP1 mRNA (PMID 35964746)
- [RAMP2 gene mutant form affects the susceptibility to Particulate Matter] which results in decreased expression of RAMP2 mRNA (PMID 21222557, 21222557)
- [Vehicle Emissions results in increased abundance of Particulate Matter] which results in increased expression of RAMP3 mRNA (PMID 34429070)
- [Soot results in increased abundance of Particulate Matter] which results in decreased expression of RANBP3L mRNA (PMID 37981204)
- [Air Pollutants results in increased abundance of Particulate Matter] which results in increased expression of RAP1A mRNA (PMID 32579111)
- [Particulate Matter results in increased abundance of Nitrates] which results in increased expression of RAP1B mRNA (PMID 35964746)
- [Air Pollutants results in increased abundance of Particulate Matter] which results in increased expression of RAP1GAP2 mRNA (PMID 32579111)
- [Particulate Matter results in increased abundance of Nitrates] which results in increased expression of RAP2A mRNA (PMID 35964746)
- [Particulate Matter results in increased abundance of Nitrates] which results in increased expression of RAP2C mRNA (PMID 35964746)
- [Air Pollutants results in increased abundance of Particulate Matter] which results in increased expression of RAPGEF1 mRNA (PMID 32579111)
- [Air Pollutants results in increased abundance of Particulate Matter] which results in increased expression of RAPGEF2 mRNA (PMID 32579111, 36008994)
- [Vehicle Emissions results in increased abundance of Particulate Matter] which results in increased expression of RAPGEF4 mRNA (PMID 36246901)
- [Air Pollutants results in increased abundance of Particulate Matter] which results in increased expression of RAPGEFL1 mRNA (PMID 32579111)
- [Antigens, Dermatophagoides co-treated with Particulate Matter] results in increased expression of RARRES2 protein (PMID 26773141)
- [Air Pollutants results in increased abundance of Particulate Matter] which results in decreased expression of RASA3 mRNA (PMID 36008994)
- [Air Pollutants results in increased abundance of Particulate Matter] which results in increased expression of RASA3 mRNA (PMID 32579111)
- [Particulate Matter results in increased abundance of Nitrates] which results in increased expression of RASA3 mRNA (PMID 35964746)
- [Air Pollutants results in increased abundance of Particulate Matter] which results in increased expression of RASAL1 mRNA (PMID 32579111, 34416640)
- [Air Pollutants results in increased abundance of Particulate Matter] which results in increased expression of RASD2 mRNA (PMID 32579111)
- [Particulate Matter results in increased abundance of Nitrates] which results in increased expression of RASGRP1 mRNA (PMID 35964746)
- [Particulate Matter results in increased abundance of Nitrates] which results in increased expression of RASGRP2 mRNA (PMID 35964746)
- [Particulate Matter results in increased abundance of Nitrates] which results in increased expression of RASGRP3 mRNA (PMID 35964746)
- [Particulate Matter results in increased abundance of Nitrates] which results in increased expression of RASL10A mRNA (PMID 35964746)
- [Air Pollutants results in increased abundance of Particulate Matter] which affects the expression of RASL2-9 mRNA (PMID 32636363)
- [Particulate Matter results in increased abundance of Nitrates] which results in increased expression of RASSF2 mRNA (PMID 35964746)
- [Air Pollutants results in increased abundance of Particulate Matter] which results in decreased expression of RASSF4 mRNA (PMID 29883952)
- [Air Pollutants results in increased abundance of Particulate Matter] which results in decreased expression of RASSF6 mRNA (PMID 29883952)
- [Air Pollutants results in increased abundance of Particulate Matter] which results in increased expression of RASSF6 mRNA (PMID 34356074)
- [Air Pollutants results in increased abundance of Particulate Matter] which results in increased expression of RAVER1 mRNA (PMID 32579111)
- [Particulate Matter results in increased abundance of Nitrates] which results in increased expression of RBBP7 mRNA (PMID 35964746)
- [Particulate Matter results in increased abundance of Nitrates] which results in increased expression of RBFA mRNA (PMID 35964746)
- [Soot results in increased abundance of Particulate Matter] which results in increased expression of RBFOX1 mRNA (PMID 37981204)
- [Air Pollutants results in increased abundance of Particulate Matter] which results in increased expression of RBFOX2 mRNA (PMID 32579111)
- [Air Pollutants results in increased abundance of Particulate Matter] which results in increased expression of RBIS mRNA (PMID 32579111)
- [Particulate Matter results in increased abundance of Nitrates] which results in increased expression of RBIS mRNA (PMID 35964746)
- [Particulate Matter results in increased abundance of Nitrates] which results in increased expression of RBM10 mRNA (PMID 35964746)
- [Air Pollutants results in increased abundance of Particulate Matter] which results in increased expression of RBM14 mRNA (PMID 32579111)
- [Air Pollutants results in increased abundance of Particulate Matter] which results in increased expression of RBM15B mRNA (PMID 32579111)
- [Particulate Matter results in increased abundance of Nitrates] which results in increased expression of RBM15B mRNA (PMID 35964746)
- [Particulate Matter results in increased abundance of Nitrates] which results in increased expression of RBM17 mRNA (PMID 35964746)
- [Particulate Matter results in increased abundance of Nitrates] which results in increased expression of RBM39 mRNA (PMID 35964746)
- [Particulate Matter results in increased abundance of Nitrates] which results in increased expression of RBM43 mRNA (PMID 35964746)
- [RBM7 gene mutant form affects the susceptibility to Particulate Matter] which results in decreased expression of RBM7 mRNA (PMID 21222557, 21222557)
- [Particulate Matter results in increased abundance of Nitrates] which results in increased expression of RBMXL1 mRNA (PMID 35964746)
- [Air Pollutants results in increased abundance of Particulate Matter] which results in increased expression of RBP1 mRNA (PMID 32579111)
- [Air Pollutants results in increased abundance of Particulate Matter] which results in increased expression of RBP4 mRNA (PMID 39002939)
- [Vehicle Emissions results in increased abundance of Particulate Matter] which results in increased expression of RBPMS mRNA (PMID 34429070)
- [Particulate Matter results in increased abundance of Nitrates] which results in increased expression of RBPMS2 mRNA (PMID 35964746)
- [Air Pollutants results in increased abundance of Particulate Matter] which results in increased expression of RBX1 mRNA (PMID 32579111)
- [Particulate Matter results in increased abundance of Nitrates] which results in increased expression of RBX1 mRNA (PMID 35964746)
- [Particulate Matter results in increased abundance of Nitrates] which results in increased expression of RCC2 mRNA (PMID 35964746)
- [Particulate Matter results in increased abundance of Nitrates] which results in increased expression of RCE1 mRNA (PMID 35964746)
- [Particulate Matter results in increased abundance of Nitrates] which results in increased expression of RCHY1 mRNA (PMID 35964746)
- [Particulate Matter results in increased abundance of Nitrates] which results in increased expression of RCL1 mRNA (PMID 35964746)
- [Particulate Matter results in increased abundance of Nitrates] which results in increased expression of RCN3 mRNA (PMID 35964746)
- [Air Pollutants results in increased abundance of Particulate Matter] which results in increased expression of RCOR2 mRNA (PMID 32579111)
- [Particulate Matter results in increased abundance of Nitrates] which results in increased expression of RCSD1 mRNA (PMID 35964746)
- [Particulate Matter results in increased abundance of Nitrates] which results in increased expression of RDH12 mRNA (PMID 35964746)
- [Particulate Matter results in increased abundance of Nitrates] which results in increased expression of RDH14 mRNA (PMID 35964746)
- [Particulate Matter results in increased abundance of Nitrates] which results in increased expression of RDM1 mRNA (PMID 35964746)
- [Air Pollutants results in increased abundance of Particulate Matter] which results in increased expression of RECQL4 mRNA (PMID 20932730)
- Polyphenols inhibits the reaction [[Air Pollutants results in increased abundance of Particulate Matter] which results in increased expression of RECQL4 mRNA] (PMID 20932730)
- [Air Pollutants results in increased abundance of Particulate Matter] which results in increased expression of REEP1 mRNA (PMID 32780721)
- [Particulate Matter results in increased abundance of Nitrates] which results in increased expression of REEP5 mRNA (PMID 35964746)
- [Air Pollutants results in increased abundance of Particulate Matter] which results in decreased expression of REL mRNA (PMID 32780721)
- [Air Pollutants results in increased abundance of Particulate Matter] which results in increased expression of REL mRNA (PMID 36008994)
- 2-tert-butylhydroquinone promotes the reaction [Particulate Matter results in decreased phosphorylation of RELA protein] (PMID 36786954)
- [3-(4-methylphenylsulfonyl)-2-propenenitrile co-treated with Particulate Matter] results in decreased expression of RELA mRNA (PMID 36786954)
- 3-(4-methylphenylsulfonyl)-2-propenenitrile promotes the reaction [Particulate Matter results in decreased phosphorylation of RELA protein] (PMID 36786954)
- 4-methyl-N1-(3-phenylpropyl)benzene-1,2-diamine inhibits the reaction [Particulate Matter results in increased phosphorylation of RELA protein] (PMID 31836503)
- Acetylcysteine inhibits the reaction [Particulate Matter results in increased phosphorylation of RELA protein] (PMID 29329563)
- Acetylcysteine promotes the reaction [Particulate Matter results in decreased phosphorylation of RELA protein] (PMID 36786954)
- [Air Pollutants results in increased abundance of Particulate Matter] which results in decreased expression of RELA mRNA (PMID 32579111)
- [Air Pollutants results in increased abundance of Particulate Matter] which results in increased expression of RELA mRNA (PMID 34037319, 37858773)
- [Air Pollutants results in increased abundance of Particulate Matter] which results in increased expression of RELA protein (PMID 32004873, 32579111, 34037319)
- [Air Pollutants results in increased abundance of Particulate Matter] which results in increased phosphorylation of RELA protein (PMID 29753072)
- diphenyleneiodonium inhibits the reaction [Glucose promotes the reaction [Particulate Matter affects the localization of RELA protein]] (PMID 37919797)
- diphenyleneiodonium inhibits the reaction [Particulate Matter affects the localization of RELA protein] (PMID 37919797)
- Glucose promotes the reaction [Particulate Matter affects the localization of RELA protein] (PMID 37919797)
- Oils, Volatile inhibits the reaction [[Air Pollutants results in increased abundance of Particulate Matter] which results in increased expression of RELA mRNA] (PMID 34037319)
- Oils, Volatile inhibits the reaction [[Air Pollutants results in increased abundance of Particulate Matter] which results in increased expression of RELA protein] (PMID 34037319)
- parthenolide inhibits the reaction [[Air Pollutants results in increased abundance of Particulate Matter] which results in increased expression of RELA mRNA] (PMID 37858773)
